SPR1 (SGD:S000005716)
Organism: Saccharomyces cerevisiae S288C
Type: Gene Ontology causal activity model

Annotated activities:
- SPR1 has glucan exo-1,3-beta-glucosidase activity [direct assay: PMID 7875558]
- SPR1 acts in ascospore formation [mutant phenotype: PMID 8419289]
Other statements:
- SPR1 (located in ascospore wall) [direct assay: PMID 19779569]
- SPR1 (located in fungal-type cell wall) [mutant phenotype: PMID 8419289]
- SPR1 (located in fungal-type vacuole) [high throughput direct assay: PMID 26928762]
- SPR1 (located in prospore membrane) [high throughput direct assay: PMID 24390141]